A KEGG ortholog group

## Pathways
- Ras signaling pathway (map04014)
- Human T-cell leukemia virus 1 infection (map05166)

## Functional classification
- KEGG Orthology (KO) > Brite Hierarchies > Protein families: genetic information processing > Transcription factors
- Transcription factors > Eukaryotic type > Helix-turn-helix > Tryptophan clusters Ets-type

The ortholog described above: C-ets-2
KEGG ortholog K21932
Symbol: ETS2

## Genes in model organisms
- Homo sapiens (human): ETS2
- Mus musculus (house mouse): Ets2
- Rattus norvegicus (rat): Ets2
- Danio rerio (zebrafish): ets2

## References
- Watson DK et al. Mammalian ets-1 and ets-2 genes encode highly conserved proteins. Proc Natl Acad Sci U S A 85:7862-6 (1988) PMID:2847145
